A KEGG ortholog group

[Functional classification]
- KEGG Orthology (KO) > Brite Hierarchies > Protein families: genetic information processing > Membrane trafficking
- Membrane trafficking > Endocytosis > Clathrin-mediated endocytosis > Others

This ortholog is SH3 domain-binding protein 4.
KEGG ortholog K20066
Symbol: SH3BP4

[Genes in model organisms]
- Homo sapiens (human): SH3BP4
- Mus musculus (house mouse): Sh3bp4
- Rattus norvegicus (rat): Sh3bp4
- Danio rerio (zebrafish): sh3bp4a, sh3bp4

[Cross-references]
- GO: 0005092

[References]
- Tosoni D et al. TTP specifically regulates the internalization of the transferrin receptor. Cell 123:875-88 (2005) PMID:16325581
